Operon: yfjP to yfjO operon
Species: Bacillus subtilis 168
Database: SubtiWiki

Genes in order:
1. yfjP (BSU_08010): unknown
2. yfjO (BSU_08020): putative rRNA methyltransferase
